Pathway figure: Role of AhR in the pathology of atherosclerosis
Paper: Aryl hydrocarbon receptor pathway: Role, regulation and intervention in atherosclerosis therapy. Kaixi Zhu, et al. Mol Med Rep. 2019 Dec;20(6):4763-4773. PMC6854528, F3
Possible Homo sapiens genes, matched automatically to the figure's text: AHR, HSP90AA1, NFKBIA, RELA, MSR1

Caption: Role of AhR in the pathology of atherosclerosis. Hypothesis 1: Signaling of downstream inflammatory factors such as vascular cell adhesion molecule 1 via the AhR/nuclear factor-κB signaling pathway leads to monocyte chemotaxis. Hypothesis 2: AhR promotes macrophage absorption of ox-LDL and the formation of foam cells by mediating endogenous and exogenous ligands such as ox-LDL, lipopolysaccharide and 2,3,7,8-tetrachlorodibenzo-p-dioxin. Hypothesis 3: Increased proliferation of vascular smooth muscle cells is implicated in the occurrence of vascular complications. AhR, aryl hydrocarbon receptor; attack, pathological response induced by ligands; ox-LDL, oxidized low-density lipoprotein; p50, Rho guanine nucleotide exchange factor 7; RELA, RELA proto-oncogene NF-κB subunit; Ikbα, NF-κB inhibitor α; XAP2, aryl hydrocarbon receptor interacting protein; ARNT, aryl hydrocarbon receptor nuclear translocator; Hsp90, heat shock protein 90; p23, prostaglandin E synthase 3; CXCL1, C-X-C motif chemokine ligand 1; XRE, xenobiotic response element; SRA, scavenger receptor A.
